Zfta (MGI:MGI:1919667)
GO-CAM causal activity model. Organism: Mus musculus.

Annotated activities:
- Zfta has no recorded molecular function [no data found: GO_REF:0000015]
Other statements:
- Zfta (located in nucleus) [direct assay: PMID 35087169]